Organism: Haloferax sp

Member: Gentisate 1,2-dioxygenase, gene gdoA, UniProt Q330M9, EC 1.13.11.4
  2,5-dihydroxybenzoate + O2 = 3-maleylpyruvate + H(+) [RHEA:18237] PMID:9827334
  Regulation: Inhibited by 2,2'-dipyridyl.
  Function: Catalyzes the oxygen-dependent ring fission of gentisate between the carboxyl and proximal hydroxyl groups at positions 1 and 2 of the aromatic ring to form maleylpyruvate. No activity with cathechol and protecatechuate as substrates. Part of a 3-hydroxybenzoic acid-degradation pathway.

Pathway: naphthalene degradation (aromatic compound metabolism) in Haloferax sp.
